Reaction: UDP (MNXM1102128) + H(+) (MNXM1) + GLUCOSAMINYL-13-N-ETCETERA-GALACTOSAMINY (MNXM730521) = UDP-N-acetyl-alpha-D-glucosamine (MNXM1104529) + D-Gal-NAc--Glycoproteins (MNXM739755)
Mass and charge balanced.

The same reaction in each source database:
- ModelSEED: UDP-N-acetylglucosamine + D-Gal-NAc--Glycoproteins = UDP + GLUCOSAMINYL-13-N-ETCETERA-GALACTOSAMINY

Names: O-glycosyl-oligosaccharide-glycoprotein N-acetylglucosaminyltransferase III; 2.4.1.147-RXN.c; Core 3beta-GlcNAc-transferase; UDP-N-acetyl-D-glucosamine:N-acetyl-beta-D-galactosaminyl-R 3-beta-N-acetyl-D-glucosaminyltransferase; UDP-N-acetyl-D-glucosamine:O-glycosyl-glycoprotein (N-acetyl-D-glucosamine to N-acetyl-D-galactosaminyl-R) beta-1,3-N-acetyl-D-glucosaminyltransferase; acetylgalactosaminyl-O-glycosyl-glycoprotein beta-1,3-N-acetylglucosaminyltransferase; mucin core 3 beta3-GlcNAc-transferase; uridine diphosphoacetylglucosamine-mucin beta(1->3)-acetylglucosaminyltransferase
EC numbers: 2.4.1.147 (acetylgalactosaminyl-O-glycosyl-glycoprotein beta-1,3-N-acetylglucosaminyltransferase)
Source identifiers: ModelSEED rxn17527
MetaNetX MNXR174082
